Organism: Methanopyrus kandleri (strain AV19 / DSM 6324 / JCM 9639 / NBRC 100938)

Sub-pathway: cyclic 2,3-diphosphoglycerate from 2-phospho-D-glycerate
Step 1 of 2: 2-phosphoglycerate kinase, gene pgk2 (MK0868), UniProt Q8TGY9, EC 2.7.2.16
  (2R)-2-phosphoglycerate + ATP = (2R)-2,3-bisphosphoglycerate + ADP + H(+) [RHEA:42408]
  Cofactors: a divalent metal cation
  Evidence for the pathway: by sequence model

Pathway: cyclic 2,3-diphosphoglycerate biosynthesis (thermoadapter biosynthesis) in Methanopyrus kandleri (strain AV19 / DSM 6324 / JCM 9639 / NBRC 100938).
